MNXR188384: melibiose:proton symport

Reaction: PMF [side 1] + melibiose [side 1] = PMF [side 2] + melibiose [side 2]
Mass and charge balanced. Transport between compartments.
Compounds:
- PMF (MNXM01; mnx:PMF), H, charge 1, SMILES [H+]
- melibiose (MNXM1103965; chebi:28053), C12H22O11, charge 0, SMILES OC[C@H]1O[C@H](OC[C@H]2OC(O)[C@H](O)[C@@H](O)[C@@H]2O)[C@H](O)[C@@H](O)[C@H]1O

The same reaction in each source database:
- MetaCyc TRANS-RXN-94 (melibiose:proton symport): H+ [outside] + melibiose [outside] <=> H+ [inside] + melibiose [inside]
- Rhea 28855: melibiose(in) + H(+)(in) = melibiose(out) + H(+)(out)
- ModelSEED rxn05612 (TRANS-RXNAVI-26524.ce.brachyexp.MELIBIOSE_MELIBIOSE; TRANS-RXN-94.cp; Transport of melibiose; melibiose transport in via symport; melibiose:proton symport): H+ [outside] + Melibiose [outside] = H+ [inside] + Melibiose [inside]
- ModelSEED rxn08906 (TRANS-RXN-94.cp; Transport of melibiose; melibiose transport in via symport; melibiose:proton symport): H+ [outside] + Melibiose [outside] = H+ [inside] + Melibiose [inside]
